SO1758 regulon
Shewanella amazonensis SB2B, RegPrecise 3

Regulator family: [Other]
Regulator locus tag: Sama_1191
Regulog: SO1758 - Shewanellaceae
Regulator type: Transcription factor
Regulation mode: repressor
Size: 1 genes in 1 operons
Method: comparative genomics reconstruction; positions are relative to the first gene's start codon

Regulated operons:
Operon SO1756
  Site: GCTGACACCATGTTGTCAGC at -114 (score 6.4)
  SO1756 (Sama_1190): Glyoxalase family protein
